A KEGG ortholog group

[Functional classification]
- KEGG Orthology (KO) > Brite Hierarchies > Protein families: signaling and cellular processes > Cytoskeleton proteins
- Cytoskeleton proteins > Prokaryotic cytoskeleton proteins > Actin homologs > Actins

The ortholog described above: plasmid segregation protein ParM
KEGG ortholog K18640
Symbol: parM, stbA

[References]
- Tabuchi A et al. Genetic organization and nucleotide sequence of the stability locus of IncFII plasmid NR1. J Mol Biol 202:511-25 (1988) PMID:3172224
- van den Ent F et al. F-actin-like filaments formed by plasmid segregation protein ParM. EMBO J 21:6935-43 (2002) PMID:12486014
